MNXR207188: reaction in the MetaNetX namespace

Reaction: L-citrulline (MNXM1582139) [side 1] + Na(+) (MNXM27) [side 2] + glycine (MNXM29) [side 2] = L-citrulline (MNXM1582139) [side 2] + Na(+) (MNXM27) [side 1] + glycine (MNXM29) [side 1]
Mass and charge balanced. Transport between compartments.

The same reaction in each source database:
- VMH r1916: Sodium [extracellular] + Glycine [extracellular] + L-citrulline [cytosol] => Sodium [cytosol] + Glycine [cytosol] + L-citrulline [extracellular]
